Cope (MGI:MGI:1891702)
Organism: Mus musculus
Type: Gene Ontology causal activity model

Annotated activities:
- Cope acts causally upstream of or within protein localization to axon (occurs in growth cone; input Smn1) [mutant phenotype: PMID 21300694]
- Cope has protein binding; input Smn1 [physical interaction: PMID 21300694]
Other statements:
- Cope (located in COPI-coated vesicle) [direct assay: PMID 21300694]